An enzyme

The enzyme described above: Transferred to 1.14.14.90
EC 1.14.13.89
Class: Oxidoreductases > Acting on paired donors, with incorporation or reduction of molecular oxygen > With NADH or NADPH as one donor, and incorporation of one atom of oxygen into the other donor

[Comment]
  Transferred entry: isoflavone 2-hydroxylase. Now EC 1.14.14.90, isoflavone 2-hydroxylase

[History]
  EC 1.14.13.89 created 2005, deleted 2018
